CCDC88B
Organism: Homo sapiens
Identifier: A6NC98
Protein name: Coiled-coil domain-containing protein 88B

Regulation collected from pathway and interaction resources:
Binding partners, no direction known: PBX2 [HPRD, SPIKE; PMID 14667819, 17145710]; PLEKHA5 [SPIKE; PMID 20936779]

Intercellular roles and location: intracellular